Complex: Importin complex, KPNA3 variant
Organism: Mus musculus
Complex Portal accession: CPX-1058
Also called: Karyopherin complex; IMA4-IMB1 complex; Importin complex alpha4-beta1
Assembly: Heterodimer

A nuclear import complex that functions as a nuclear import receptor for proteins containing a nuclear localisation signal (NLS). Subunit Kpna3 specifically and directly binds to substrates containing either a simple or bipartite NLS motif. Docking of the importin/substrate complex to the nuclear pore complex (NPC) is mediated by Kpnb1. Kpnb1 binds to nucleoporin FxFG repeats and the complex is subsequently translocated through the pore by an energy requiring, Ran-dependent mechanism. At the nucleoplasmic side of the NPC, Ran-GTP (P62827) binds to Kpnb1, the three components separate and Kpna3 and Kpnb1 are re-exported from the nucleus to the cytoplasm where GTP is hydrolysed. The directionality of nuclear import is thought to be conferred by an asymmetric distribution of the GTP- and GDP-bound forms of Ran between the cytoplasm and nucleus.

Properties: The N-terminal importin-beta-binding (IBB) domain of the alpha chain also contains the nuclear targeting signal. The beta chain interacts with Ran via its N-terminal HEAT domains and with the IBB domain of the alpha chain via its C-terminus. It probably binds the nuclear pore complex via several of its HEAT domains.

Gene Ontology: nucleoplasm (GO:0005654); protein import into nucleus (GO:0006606); nuclear import signal receptor activity (GO:0061608); NLS-dependent protein nuclear import complex (GO:0042564); cytosol (GO:0005829)

Components:
Kpna3 (Importin subunit alpha-4, UniProt O35344), 1 copy
Kpnb1 (Importin subunit beta-1, UniProt P70168), 1 copy

Evidence: biological system reconstruction evidence based on orthology evidence used in manual assertion (ECO:0005544)
References: PMID 20818336, PMID 26173234, PMID 10523667